Organism: Homo sapiens

Regulation collected from pathway and interaction resources:
- Signalling regulators without a cited paper, each activates [this gene product]: SPG7, STAT3 [Wang]
- STAT3 (Signal transducer and activator of transcription 3) induces transcription of [this gene product] [CytReg, KEGG; PMID 16698929, 20493732, 24412612, 26750311]
- ETV5 (ETS translocation variant 5) represses transcription of [this gene product] [CytReg; PMID 24486067]
- EZH2 (Histone-lysine N-methyltransferase EZH2) induces transcription of [this gene product] [CytReg; PMID 21674483]
- GFI1 (Zinc finger protein Gfi-1) induces transcription of [this gene product] [CytReg; PMID 24141388]
- HNF1A (Hepatocyte nuclear factor 1-alpha) induces transcription of [this gene product] [CytReg; PMID 21935461]
- NFATC1 (Nuclear factor of activated T-cells, cytoplasmic 1) induces transcription of [this gene product] [ExTRI, KEGG; PMID 19818650]
- PRDM1 (PR domain zinc finger protein 1) induces transcription of [this gene product] [CytReg; PMID 26750311]
- RORA (Nuclear receptor ROR-alpha) represses transcription of [this gene product] [CytReg, KEGG; PMID 18164222]
- RORC (Nuclear receptor ROR-gamma) induces transcription of [this gene product] [CytReg, KEGG; PMID 18164222]
- TBX21 (T-box transcription factor TBX21) induces transcription of [this gene product] [CytReg; PMID 21151104]
- Binding partners, no direction known: [this gene product] [HINT, HPRD; PMID 11574464, 19838198, 31779513, 32187518, 38631666]; ROR1 [KEGG]; ROR2 [KEGG]

Intercellular roles and location: extracellular, ligand, secreted

Target: IL17F
Identifier: Q96PD4
Protein name: Interleukin-17F